MNXR143389: Pyrrolo quinoline quinone transport inner membrane

Reaction: pyrroloquinoline quinone [side 1] = pyrroloquinoline quinone [side 2]
Mass and charge balanced. Transport between compartments.

The same reaction in each source database:
- BiGG PQQtpp (Pyrrolo quinoline quinone transport inner membrane): Pyrroloquinoline-quinone [periplasm] = Pyrroloquinoline-quinone [cytosol]
- BiGG SK_pqq_c (Sink pqq): Pyrroloquinoline-quinone [model boundary] = Pyrroloquinoline-quinone [cytosol]
